zaprinast
Rattus norvegicus, Comparative Toxicogenomics Database, MeSH C011145

Zaprinast affects the localization of protein:
- Gpr35 (PMID 22967846)

Interactions in context:
- zaprinast binds to and results in increased activity of GPR35 protein (PMID 20919992, 22967846)
- zaprinast inhibits the reaction [TNF protein results in increased expression of NOS2 protein] (PMID 16754782)
- zaprinast inhibits the reaction [TNF protein results in decreased abundance of Cyclic GMP] (PMID 16754782)
- zaprinast inhibits the reaction [TNF protein results in increased abundance of Nitric Oxide] (PMID 16754782)

Effects on cell and tissue processes:
- zaprinast results in increased memory (PMID 18499090)
- zaprinast results in increased nitric-oxide synthase activity, in Hippocampus (PMID 18499090)
- zaprinast results in increased nitric-oxide synthase activity, in Corpus Striatum (PMID 18499090)
- zaprinast results in increased nitric-oxide synthase activity, in Cerebral Cortex (PMID 18499090)
- zaprinast promotes the reaction [Nitroprusside results in decreased regulation of blood pressure], in Cardiovascular System (PMID 9421286)
- zaprinast results in decreased regulation of blood pressure, in Cardiovascular System (PMID 9421286)
